Pathway figure: Schematics describing the role of particular small-molecule protein kinases and their inhibitors in PAH microenvironment, including such molecular hallmarks as inflammation, apoptosis, proliferation, or mitochondrial function
Paper: Searching for Old and New Small-Molecule Protein Kinase Inhibitors as Effective Treatments in Pulmonary Hypertension—A Systematic Review. Magdalena Jasińska-Stroschein, et al. Int J Mol Sci. 2024 Dec;25(23). PMC11641621, F3
Automatic matches of the figure's words to Homo sapiens gene names (unchecked): EGFR, DDR2, FLT3, ALK, MTOR

Caption: Schematics describing the role of particular small-molecule protein kinases and their inhibitors in PAH microenvironment, including such molecular hallmarks as inflammation, apoptosis, proliferation, or mitochondrial function. Many of these compounds have multidirectional effects. The molecular background involves anti-inflammatory activity by influencing TNF-α, MCP-1, IL-10 factors. (a) Molecules that reduce the expression of tyrosine kinase receptors with their main target defined as EGF, FGF, or VEGF receptors, inhibiting the proliferation of smooth muscle cells and, consequently, the process of lung fibrosis. (b) Rho A kinase inhibitors normalize PAH-related hemodynamic and hypertrophic lesions in the heart and the process of proliferation in the pulmonary arteries. They can beneficially activate anti-inflammatory cytokines, but decrease vasoconstrictors—endothelin ET-1, pro-inflammatory interleukin IL-17—and reduce oxidative stress. Additionally, fasudil dichloroacetate is responsible for the reduced influx of fibroblasts and inhibition of the process leading to mitochondrial dysfunction. Sirolimus, an inhibitor of the FKBP12/mTOR complex, intensifies the process of proliferation and migration of fibroblasts and yet inhibits the ongoing hypertrophic changes in the heart. Inhibition of pulmonary fibrosis is also a primary mechanism for inhibitors of the JAK/STAT signaling pathway (ruxolitinib). The molecule exerts anti-inflammatory activity (IL-1β, IL-6, IL-10), with slight effect on the PASMC remodeling. The compound IN-1233, an ALK kinase inhibitor, is distinguished by its inhibitory effect on the production of pro-inflammatory factors (TGF-β1, PAI-1). Molecules that block BCR-ABL kinase inhibit PDGF-induced proliferation and migration within smooth muscle cells of vascular walls and reduce collagen deposition in vascular walls. However, imatinib might intensify the inflammatory process (↑INF-γ, TNF-α). Similarly, dasatinib increases the formation of free radicals and does not inhibit hemodynamic and hypertrophic changes in the heart. (c) Seralutinib, which targets PDGF/c-KIT/BMP receptor type 2 (BMPR2) signaling, reduces smooth muscle proliferation and fibroblast migration and inhibits the process of narrowing the walls of pulmonary vessels. The molecular background involves anti-inflammatory activity by influencing TNF-α, MCP-1, IL-10 factors. Plus in a circle—positive effect of candidate drugs on the normalization of PAH-related lesions; minus in a circle—negative effect of candidate drugs that manifest the worsening of PAH-related lesions; sharp arrow—increase in activity/signaling of an individual pathway/target; blunt arrow—decrease in activity/signaling of an individual pathway/target. The untargeted pathways/factors by an individual agent are marked in gray [8,19,25,31,74,94,101,105]. ALK—activin receptor-like kinase; BMPR2—bone morphogenetic protein receptor 2; CDK—cyclin-dependent kinase; EGFR—endothelial growth factor receptor; Eph2A—erythropoietin-producing human hepatocellular type 2A receptor; ER—estrogen receptor; ErbB2/HER2—human epidermal growth factor receptor-2; ET-1—endothelin type 1; FGFR—fibroblast growth factor receptor; FLT3—FMS-like tyrosine kinase 3; HIF1a—hypoxia inducible factor 1 subunit alpha; IL-10—interleukin type 10; INF-γ—interferon gamma; LDH—dehydrogenase lactate; LP—left pneumonectomy; MAPK—mitogen-activated protein kinase; MCP-1—monocyte chemoattractant protein-1; MHC—major histocompatibility complex; mPAP—mean pulmonary artery pressure; NF-κB—nuclear factor kappa-light-chain-enhancer of activated B cells; NK—natural killer; NO—nitric oxide; PAH—pulmonary arterial hypertension; PAI-1—plasminogen activator inhibitor; PDGFR—platelet-derived growth factor receptor; ROS—reactive oxygen species; RV—right ventricle; RVH—right ventricle hypertrophy; RVSP—right ventricle systolic pressure; SAPK/JNK—stress-activated protein kinase/c-Jun NH(2)-terminal kinase; SMA—smooth muscle alpha-actin; TGF—transforming growth factor beta; TNF-α—tumor necrosis factor alpha; VEGFR—vascular endothelial growth factor receptor
